Pathway figure: Intersecting Mechanisms of Hypoxia and Prostaglandin E2-Mediated Inflammation in the Comparative Biology of Oral Squamous Cell Carcinoma
Paper: Intersecting Mechanisms of Hypoxia and Prostaglandin E2-Mediated Inflammation in the Comparative Biology of Oral Squamous Cell Carcinoma. Walaa Hamed Shaker Nasry, et al. Front Oncol. 2021;11:539361. PMC8175905, F5
Text mining of the figure suggests these Homo sapiens genes: MTOR, CTNNB1, CDH1

Caption: Summary of proposed mechanisms linking inflammation and hypoxia in OSCC. There are several studies demonstrating the presence and function of the molecular components of these pathways in OSCC, yet mechanistic studies investigating how these pathways intersect during hypoxia and inflammation are more limited. The green arrows represent pathways that have been demonstrated in OSCC studies such as (, , , , ). The black arrows are pathways that have been demonstrated in non-OSCC studies, including (, , , , ). The signalling pathways associated with hypoxia-driven angiogenesis and the COX2/PGE2 axis of inflammation are numerous and our understanding is constantly evolving. However, based on the literature, important areas of overlap between inflammation and hypoxia include generation of ROS, activation of NFκB, signalling through the PI3K/Akt/mTOR pathway, and activity of β-Catenin.
